MNXR193133: reaction in the MetaNetX namespace

Reaction: an oxidized cytochrome c2 (MNXM5155) + e(-) (MNXM861) = a reduced cytochrome c2 (MNXM5156)
Not balanced or not checked.
Compounds:
- an oxidized cytochrome c2 (MNXM5155; metacycM:Oxidized-cytochromes-c2), C34H32FeN4O4S2*2, charge -1, SMILES [*]SC(C)C1=C(C)C2=CC3=C(C(C)S[*])C(C)=C4C=C5C(C)=C(CCC(=O)[O-])C6=[N+]5[Fe-]5(N7C(=CC1=[N+]25)C(C)=C(CCC(=O)[O-])C7=C6)N43
- e(-) (MNXM861; chebi:10545)
- a reduced cytochrome c2 (MNXM5156; metacycM:Reduced-cytochromes-c2), C34H32FeN4O4S2*2, charge -2, SMILES [*]SC(C)C1=C(C)C2=CC3=C(C(C)S[*])C(C)=C4C=C5C(C)=C(CCC(=O)[O-])C6=[N+]5[Fe-2]5(N7C(=CC1=[N+]25)C(C)=C(CCC(=O)[O-])C7=C6)N43

The same reaction in each source database:
- MetaCyc RXN-21440: an oxidized cytochrome c2 + E- => a reduced cytochrome c2
